GSK3-beta
Rattus norvegicus, iPTMnet

Note: the organism is that of the substrates

Substrates (phosphorylation sites) (3):
- Mark1 (microtubule affinity regulating kinase 1): S219 (UniProt); PMID 14517247
- Mark2 (microtubule affinity regulating kinase 2): S212 (UniProt); PMID 14517247
- Zc3hav1 (zinc finger CCCH-type containing, antiviral 1): S257 (UniProt); S262 (UniProt); S266 (UniProt); S270 (UniProt); PMID 22514281
